(5R,7S,8R,10E,12R,13S)-5,7,13-trihydroxy-8,12-dimethyl-3-oxotetradec-10-enoyl-[acp] (cpd36090) in ModelSEED biochemistry

formula C30H52N3O13PR2S, charge 0; SMILES *[NH2+][C@@H](COP(=O)([O-])OCC(C)(C)[C@@H](O)C(=O)NCCC(=O)NCCSC(=O)CC(=O)C[C@H](O)C[C@H](O)[C@H](C)C/C=C/[C@@H](C)[C@H](C)O)C(*)=O

Synonyms: MMPA-Product-ACP; a (5R,7S,8R,10E,12R,13S)-5,7,13-trihydroxy-8,12-dimethyl-3-oxotetradec-10-enoyl-[acp]

MetaCyc MMPA-Product-ACP

Formed in:
- NADPH + H+ + 2 Malonyl-acyl-carrierprotein- + (3S,4R,6E,8R,9S)-3,9-dihydroxy-4,8-dimethyldec-6-enoyl-[acp] <=> NADP + 2 CO2 + 2 ACP + (5R,7S,8R,10E,12R,13S)-5,7,13-trihydroxy-8,12-dimethyl-3-oxotetradec-10-enoyl-[acp] (rxn46651)
Consumed in:
- NADPH + O2 + H+ + (5R,7S,8R,10E,12R,13S)-5,7,13-trihydroxy-8,12-dimethyl-3-oxotetradec-10-enoyl-[acp] <=> H2O + NADP + MupA-Product (rxn43126)